Prader-Willi syndrome
KEGG disease H00478
Category: Chromosomal abnormality

Prader-Willi syndrome (PWS) and Angelman syndrome (AS) are the most studied genomic-imprinting disorders mapped to chromosome 15q11-q13. Lack of a functional paternal copy of 15q11-q13 causes PWS. Additionally, it has been reported that MECP2 deficiency leads to decreased expression of UBE3A. PWS and AS have characteristic neurologic, developmental, and behavioral phenotypes plus other structural and functional abnormalities. The behavioral and endocrine disorders are more severe in PWS, including obsessive-compulsive symptoms and hypothalamic insufficiency.

Genes
- NDN (necdin, MAGE family member)
- SNRPN (small nuclear ribonucleoprotein polypeptide N)
- NPAP1 (nuclear pore associated protein 1)

Drugs
- Diazoxide choline

Subgroups
- Schaaf-Yang syndrome

Classification
- Human diseases in ICD-11 classification > 20 Developmental anomalies > LD90  Conditions with disorders of intellectual development as a relevant clinical feature

Comment
- See also H01732 Angelman syndrome (AS).

Cross-references
- ICD-11: LD90.3
- MeSH: D011218
- OMIM: 176270

References
- Cassidy SB et al. Prader-Willi and Angelman syndromes: sister imprinted disorders.
- Horsthemke B and Wagstaff J. Mechanisms of imprinting of the Prader-Willi/Angelman region. Am J Med Genet A 146A:2041-52 (2008) doi:10.1002/ajmg.a.32364
- Miller NL et al. Necdin, a Prader-Willi syndrome candidate gene, regulates gonadotropin-releasing hormone neurons during development. Hum Mol Genet 18:248-60 (2009) PMID:18930956 [NDN]
- Kuslich CD et al. Prader-Willi syndrome is caused by disruption of the SNRPN gene. Am J Hum Genet 64:70-6 (1999) PMID:9915945 [SNRPN]
- Neumann LC et al. The imprinted NPAP1 gene in the Prader-Willi syndrome region belongs to a POM121-related family of retrogenes. Genome Biol Evol 6:344-51 (2014) PMID:24482533 [NPAP1]
